CCNG1: pathway-derived functional interactions
Reactome functional interaction network. Organism: Homo sapiens.

- CCNG1 acts on [activation, same complex, shared input] MDM2.
- CCNG1 is acted on by [expression control] AR.
- CCNG1 is functionally linked, without direction, to [same complex, shared input] PPP2CA, PPP2R5C, PTPA.